AGFG2 (Homo sapiens): relations recorded in Comparative Toxicogenomics Database
This database curates links between chemicals and genes. Its gene-to-gene pairs are inferred by rule, often only because both genes are linked to the same chemical, so the cited papers may not show a direct effect.

AGFG2 has its expression controlled by TGFB1 [PMID 30165855].
AGFG2 is affected by 17beta-estradiol [PMID 30165855]; Lactic Acid [PMID 30851411]; N(alpha)-methyl-L-tryptophan [PMID 31054353]; Resveratrol [PMID 23557933]; S-(1,2-dichlorovinyl)-L-cysteine [PMID 35811015]; aflatoxin B1 [PMID 19770486, 22100608, 27153756]; aristolochic acid A [PMID 33212167]; benzo[a]pyrene [PMID 20106945, 26238291, 27901495, 30157460]; benzo[e]pyrene [PMID 30157460]; bisphenol A [PMID 25181051, 30903817]; butanal [PMID 26079696]; caffeine [PMID 35688186]; cisplatin [PMID 27594783]; copper(II) sulfate [PMID 19549813]; cyclosporin A [PMID 20106945, 25562108]; doxorubicin [PMID 29803840]; hydrogen peroxide [PMID 20044591]; iron dichloride [PMID 35984750]; lipopolysaccharide [PMID 35811015]; methapyrilene [PMID 30157460]; nickel atom [PMID 24768652, 25583101]; paracetamol [PMID 21420995, 22230336, 26690555, 33387578]; pentanal [PMID 26079696]; perfluorooctanoic acid [PMID 26879310]; silicon dioxide [PMID 25895662].
AGFG2 is affected by sulforaphane [PMID 31838189]; sunitinib [PMID 31533062]; trichostatin A [PMID 28542535].